Possible Homo sapiens genes, matched automatically to the figure's text: NLRP3, NFKB1, PYCARD, IL18

Caption: Mitochondrial reactive oxygen species (ROS) and nod-like receptor 3 (NLRP3) activation of inflammation pathway. Mitochondrial ROS from damaged mitochondria triggers the inflammasome NLRP3, stimulating NF-κB and the IL-1β and IL-18-mediated inflammatory cascade. The adapter protein ASC mediates innate signaling by bridging the interaction between the damage recognition receptor and the NF-κB caspase-1 inflammasome complex.
Paper: Age and Age-Related Diseases: Role of Inflammation Triggers and Cytokines. Irene Maeve Rea, et al. Front Immunol. 2018;9:586. PMC5900450, F4
Pathway figure: Mitochondrial reactive oxygen species (ROS) and nod-like receptor 3 (NLRP3) activation of inflammation pathway
